Protein glycosylation in Scheffersomyces stipitis (strain ATCC 58785 / CBS 6054 / NBRC 10063 / NRRL Y-11545) (Yeast) (Pichia stipitis)

Class: Protein modification

Member: Dol-P-Man:Man(5)GlcNAc(2)-PP-Dol alpha-1,3-mannosyltransferase, gene ALG3, UniProt A3LTB7, EC 2.4.1.258
  an alpha-D-Man-(1->2)-alpha-D-Man-(1->2)-alpha-D-Man-(1->3)-[alpha-D-Man-(1->6)]-beta-D-Man-(1->4)-beta-D-GlcNAc-(1->4)-alpha-D-GlcNAc-diphospho-di-trans,poly-cis-dolichol + a di-trans,poly-cis-dolichyl beta-D-mannosyl phosphate => an alpha-D-Man-(1->2)-alpha-D-Man-(1->2)-alpha-D-Man-(1->3)-[alpha-D-Man-(1->3)-alpha-D-Man-(1->6)]-beta-D-Man-(1->4)-beta-D-GlcNAc-(1->4)-alpha-D-GlcNAc-diphospho-di-trans,poly-cis-dolichol + a di-trans,poly-cis-dolichyl phosphate + H(+) [RHEA:29527]
  Location: Endoplasmic reticulum membrane; Multi-pass membrane protein
  Evidence for the pathway: by similarity
